EC 3.2.1.206: oleuropein beta-glucosidase (BRENDA)

Protein in Olea europaea: studied in [Mazzuca 2006, Capasso 1996, Mazzei 2006, De Leonardis 2015, Koudounas 2017]; cultivars Cassanese and Carolea [Spadafora 2008a]; varieties Manzanilla and Hojiblanca [Ramirez 2016]; cultivar Picual [Romero-Segura 2009]; varieties Hojiblanca and Arbequina [Gutierrez-Rosales 2010]; cultivar Arbequina [Gutierrez-Rosales 2012]; varieties Gordal, Hojiblanca, and Manzanilla [Ramirez 2014]; GLU (Q8GVD0) (cultivar Koroneiki) [Koudounas 2015]; cultivars Ascolana Tenera and Frantoio Seedling no. 17 [Briante 2002]; cultivars Carolea and Cassanese [Spadafora 2008b]; cultivar Coratina [Sivakumar 2007]; cultivars Arbequina and Picual [Romero-Segura 2012]; A0A2H4ER88 (cultivars Picual and Arbequina) [Velazquez-Palmero 2017]
Natural substrates and products in Olea europaea: oleuropein + H2O -> oleuropein aglycone + beta-D-glucopyranose [Mazzuca 2006, Mazzei 2006, Koudounas 2017, Briante 2002]; oleuropein + H2O -> oleuropein aglycone + D-glucopyranose [Spadafora 2008a, De Leonardis 2015, Ramirez 2016, Gutierrez-Rosales 2012, Ramirez 2014, Koudounas 2015, Spadafora 2008b, Sivakumar 2007, Romero-Segura 2012, Velazquez-Palmero 2017]; oleuropein + H2O -> oleuropein aglycone + beta-D-glucopyranose (product: byproductas are elenolic acid, and hydroxytyrosol) [Capasso 1996]; oleuropein + H2O -> oleuropein aglycone + D-glucopyranose (100% activity) [Romero-Segura 2009]; oleuropein + H2O -> aldehydic forms of oleuropein aglycone + beta-D-glucose [Gutierrez-Rosales 2010]
Substrates and products in Olea europaea: 5-bromo-4-chloro-3-indolyl beta-D-glucopyranoside + H2O -> 5-bromo-4-chloro-3-indolol + D-glucose [Mazzuca 2006]; 4-nitrophenyl beta-D-glucopyranoside + H2O -> 4-nitrophenol + D-glucopyranose [Spadafora 2008a, Gutierrez-Rosales 2012, Ramirez 2014, Spadafora 2008b, Sivakumar 2007, Romero-Segura 2012]; 4-nitrophenyl beta-D-glucopyranoside + H2O -> 4-nitrophenol + beta-D-glucopyranose [Capasso 1996, Mazzei 2006, Briante 2002]; 4-nitrophenyl beta-D-glucopyranoside + H2O -> 4-nitrophenol + D-glucose (the enzyme is 200fold less active against 4-nitrophenyl-beta-D-glucopyranoside than oleuropein) [Romero-Segura 2009]; apigenin 7-O-beta-D-glucopyranoside + H2O -> apigenin + D-glucose (1% activity compared to oleuropein) [Romero-Segura 2009]; demethyloleuropein + H2O -> (2R,3E,4S)-4-[2-[2-(3,4-dihydroxyphenyl)ethoxy]-2-oxoethyl]-3-ethylidene-2-hydroxy-3,4-dihydro-2H-pyran-5-carboxylic acid + D-glucose (21% activity compared to oleuropein) [Romero-Segura 2009]; ligstroside + H2O -> methyl (2R,3E,4S)-3-ethylidene-2-hydroxy-4-[2-[2-(4-hydroxyphenyl)ethoxy]-2-oxoethyl]-3,4-dihydro-2H-pyran-5-carboxylate + D-glucose (65.4% activity compared to oleuropein) [Romero-Segura 2009]; luteolin 7-O-beta-D-glucopyranoside + H2O -> luteolin + D-glucose (0.2% activity compared to oleuropein) [Romero-Segura 2009]; the enzyme is not active on verbascoside and rutin [Romero-Segura 2009]; luteolin + H2O -> ? (7.9% activity compared to oleuropein) [Koudounas 2015]; oleuropein + H2O -> oleuropein aglycone + D-glucopyranose (100% activity) [Koudounas 2015, Velazquez-Palmero 2017]; rutin + H2O -> ? (1.8% activity compared to oleuropein) [Koudounas 2015]; demethyloleuropein + H2O -> demethyloleuropein aglycone + D-glucopyranose [Romero-Segura 2012]; demethyloleuropein + H2O -> ? (15.6% activity compared to oleuropein) [Velazquez-Palmero 2017]; ligstroside + H2O -> ligstroside aglycone + D-glucopyranose (25.6% activity compared to oleuropein) [Velazquez-Palmero 2017]
Metals and ions in Olea europaea: not influenced by K+, Mg2+, Ca2+, and Zn2+ [Romero-Segura 2009]
Activators (+) in Olea europaea: the enzyme is not activated by D-glucose, trehalose, or delta-gluconolactone [Romero-Segura 2009]
Inhibitors (-) in Olea europaea: beta-D-glucose (competitive inhibition) [Capasso 1996]; Ag+ (no activity is detected after 1 h of incubation at 1mM Ag+) [Romero-Segura 2009]; Cu2+ (21% residual activity is detected after 24 h of incubation at 1mM Cu2+) [Romero-Segura 2009]; Hg2+ (no activity is detected after 1 h of incubation at 1mM Hg2+) [Romero-Segura 2009]
Ki in Olea europaea: 390 mM for beta-D-glucose (at pH 5.5 and 37°C) [Capasso 1996]
KM in Olea europaea: 4.66 mM for oleuropein (at pH 5.5 and 37°C) [Capasso 1996]; 2.78 mM for oleuropein (at pH 5.5 and 50°C) [Gutierrez-Rosales 2012]
Specific activity in Olea europaea: 430.3 µmol/min/mg (crude extract, at pH 5.5 and 45°C) [Romero-Segura 2009]; 3500 µmol/min/mg (after 8.1fold purification, at pH 5.5 and 45°C) [Romero-Segura 2009]
Function in Olea europaea: physiological function (the enzyme plays a key role in the defense response against insect (Bactrocera oleae) injuries of olive fruits) [Spadafora 2008a]; physiological function (the enzyme plays a key role in the defence response against insect injuries) [Spadafora 2008b]; physiological function (the enzyme plays a critical role in shaping the phenolic profile of virgin olive oil) [Romero-Segura 2012]
Expression in Olea europaea: up-regulated (the enzyme is upregulated in young organs and during drupe maturation) [Koudounas 2015]; up-regulated (in the fruits, the enzyme activity increases considerably during the first phase of ripening) [Briante 2002]; up-regulated (within 20 min after the injury, which simulates Bactrocera oleae punctures, a strong enzyme activ ity can be observed in the damaged tissues) [Spadafora 2008b]; up-regulated (in fruits harvested in October, the enzyme activity is significantly enhanced in uninfected fruits when compared to the Bactrocera oleae-infected fruits) [Sivakumar 2007]; down-regulated (enzyme expression is decreased at darkness (24h) and after wounding) [Velazquez-Palmero 2017]; up-regulated (enzyme expression is increased at low temperature (15°C)) [Velazquez-Palmero 2017]
Localisation in Olea europaea: chloroplast [Mazzuca 2006]; soluble [Capasso 1996]; nucleus [Koudounas 2017]
Source tissue in Olea europaea: fruit [Mazzuca 2006, Spadafora 2008a, Capasso 1996, Mazzei 2006, Ramirez 2016, Romero-Segura 2009, Gutierrez-Rosales 2010, Gutierrez-Rosales 2012, Ramirez 2014, Briante 2002, Spadafora 2008b, Sivakumar 2007, Romero-Segura 2012, Velazquez-Palmero 2017]; mesocarp [Mazzuca 2006, Velazquez-Palmero 2017]; plant oil gland [Mazzuca 2006]; leaf [Capasso 1996, De Leonardis 2015, Koudounas 2015, Koudounas 2017]
Subunits in Olea europaea: homodimer (2 * 65400, SDS-PAGE) [Romero-Segura 2009]; x * 63000, SDS-PAGE [Koudounas 2015]; x * 62900, calculated from amino acid sequence [Koudounas 2015]; homooctamer [Koudounas 2017]; x * 62600, calculated from amino acid sequence [Velazquez-Palmero 2017]; x * 65500, SDS-PAGE [Velazquez-Palmero 2017]
Molecular weight in Olea europaea: 65400 Da [Romero-Segura 2009]; 130000 Da (gel filtration) [Romero-Segura 2009]; 62900 Da [Koudounas 2015]; 63000 Da (x * 63000, SDS-PAGE) [Koudounas 2015]
pH optimum in Olea europaea: 5.5 [Capasso 1996, Romero-Segura 2009, Gutierrez-Rosales 2012, Velazquez-Palmero 2017]; 5 [Ramirez 2014]
pH range in Olea europaea: 4-6 (about 60% activity at pH 4.0, about 80% activity at pH 5.0, 100% activity at pH 5.5, about 40% activity at pH 6.0) [Romero-Segura 2009]; 4-6 (more than 50% activity between pH 4.0 and 6.0) [Velazquez-Palmero 2017]
Temperature optimum in Olea europaea: 45 °C [Romero-Segura 2009]; 50 °C [Gutierrez-Rosales 2012]; 30 °C [Ramirez 2014]; 40 °C [Velazquez-Palmero 2017]
Temperature range in Olea europaea: 30-50 °C (more than 60% activity between 30 and 50°C) [Romero-Segura 2009]; 25-45 °C (more than 75% activity between 25 and 45°C) [Velazquez-Palmero 2017]
pI in Olea europaea: 6.3 (calculated from amino acid sequence) [Koudounas 2015]; 6.6 (calculated from amino acid sequence) [Velazquez-Palmero 2017]
Thermal stability in Olea europaea: 40 °C (the enzyme is stable for about 1 h at up to 40°C with a dramatic decrease of activity above this temperature) [Romero-Segura 2009]
Storage in Olea europaea: 37°C, in 0.1 M Na-acetate buffer, the enzyme has a half-life time of 11 d [Capasso 1996]
Cloning in Olea europaea: expressed in Escherichia coli BL21(DE3) cells [Koudounas 2015]; expressed in Nicotiana benthamiana leaves [Velazquez-Palmero 2017]
Purification in Olea europaea: ammonium sulfate precipitation, Hitrap Q column chromatography, and HiTrap butyl Sepharose column chromatography [Romero-Segura 2009]; His GraviTrap column chromatography [Velazquez-Palmero 2017]
Names used in Olea europaea: oleuropein-degradative-beta-glucosidase [Mazzuca 2006]; oleuropein-specific-beta-glucosidase [Spadafora 2008a]; beta-D-glucoside glucohydrolase [Capasso 1996]; soluble beta-glucosidase [Capasso 1996]; oleuropein-beta-glucosidase [Ramirez 2016, Gutierrez-Rosales 2012]; GLU [Koudounas 2015, Koudounas 2017, Sivakumar 2007, Romero-Segura 2012, Velazquez-Palmero 2017]; oleuropein-specific beta-glucosidase [Koudounas 2017]; OeGLU [Spadafora 2008b]; oleuropein-degrading-beta-glucosidase [Spadafora 2008b]; oleuropein beta-glucosidase [Velazquez-Palmero 2017]

Protein in Streptomyces sp.: Q59976 (cf. EC 3.2.1.21) [Guggenheim 2018]
Substrates and products in Streptomyces sp.: catalytic mechanism is initiated as residue Glu353 nucleophilically attacks the anomeric carbon of the beta-D-glucosyl residue, displacing the oleuropein aglycone in an SN2 fashion. Glu164 works as an acid/base conduit, protonating the leaving group (oleuropein aglycone) and subsequently deprotonating a water molecule, creating a hydroxide nucleophile that displaces Glu353 and releases beta-D-glucose with retention of stereochemistry. Tyr295 orients the nucleophilic Glu353 to preorganize the active site for attack [Guggenheim 2018]; oleuropein + H2O -> oleuropein aglycone + D-glucopyranose [Guggenheim 2018]
KM in Streptomyces sp.: 1.86 mM for oleuropein (wild-type, pH not specified in the publication, temperature not specified in the publication) [Guggenheim 2018]; 8.59 mM for oleuropein (mutant C181A, pH not specified in the publication, temperature not specified in the publication) [Guggenheim 2018]
kcat in Streptomyces sp.: 0.0107 s-1 for oleuropein (mutant C181A, pH not specified in the publication, temperature not specified in the publication) [Guggenheim 2018]; 0.033 s-1 for oleuropein (wild-type, pH not specified in the publication, temperature not specified in the publication) [Guggenheim 2018]
kcat/KM in Streptomyces sp.: 0.0012 mM-1 s-1 for oleuropein (mutant C181A, pH not specified in the publication, temperature not specified in the publication) [Guggenheim 2018]; 0.0018 mM-1 s-1 for oleuropein (wild-type, pH not specified in the publication, temperature not specified in the publication) [Guggenheim 2018]
Variants in Streptomyces sp.: C181A (kcat is improved by 3.2fold with the mutant, Km is increased by 4.6fold) [Guggenheim 2018]
Cloning in Streptomyces sp.: expression in Escherichia coli [Guggenheim 2018]
Names used in Streptomyces sp.: Bgl3 [Guggenheim 2018]

Protein in Prunus dulcis: studied in [Mazzei 2009a, Palmeri 2017, Mazzei 2009b]
Natural substrates and products in Prunus dulcis: oleuropein + H2O -> oleuropein aglycone + beta-D-glucopyranose [Mazzei 2009a, Palmeri 2017]; oleuropein + H2O -> oleuropein aglycone + D-glucopyranose [Mazzei 2009b]
KM in Prunus dulcis: 3.8 mM for oleuropein (polysulfone capillary membrane-immobilized enzyme, at pH 6.5 and 25°C) [Mazzei 2009a]; 4.8 mM for oleuropein (free enzyme, at pH 6.5 and 25°C) [Mazzei 2009a, Mazzei 2009b]; 3.8 mM for oleuropein (enzyme immobilized on polysulfone capillary membranes, at pH 6.5 and 25°C) [Mazzei 2009b]
Subunits in Prunus dulcis: x * 65000, SDS-PAGE [Mazzei 2009a, Mazzei 2009b]
Molecular weight in Prunus dulcis: 65000 Da (x * 65000, SDS-PAGE) [Mazzei 2009a]

Protein in Thermothelomyces thermophilus: studied in [Nikolaivits 2017]
Natural substrates and products in Thermothelomyces thermophilus: oleuropein + H2O -> oleuropein agylcone + D-glucopyranose (product: products are monoaldehydic forms of oleuropein aglycone, hydroxytyrosol, elenolic acid, and D-glucopyranose. The mix of diastereomers of the monoaldehydic form of oleuropein aglycone, is identified as (5S,8R,9S)-, (5S,8S,9S)- and (5S,8R,9R)) [Nikolaivits 2017]
Source tissue in Thermothelomyces thermophilus: leaf [Nikolaivits 2017]
Cloning in Thermothelomyces thermophilus: expressed in Pichia pastoris strain X-33 [Nikolaivits 2017]
Names used in Thermothelomyces thermophilus: bgl3a [Nikolaivits 2017]

Protein in Lactiplantibacillus plantarum: studied in [Ciafardini 1994]
Natural substrates and products in Lactiplantibacillus plantarum: oleuropein + H2O -> oleuropein aglycone + D-glucopyranose [Ciafardini 1994]
Substrates and products in Lactiplantibacillus plantarum: 5-bromo-4-chloro-3-indolyl-beta-D-glucopyranoside + H2O -> 5-bromo-4-chloro-1H-indol-3-ol + D-glucopyranose [Ciafardini 1994]
Inhibitors (-) in Lactiplantibacillus plantarum: D-glucose (the presence of 2% D-glucose in the medium inhibits the enzyme activity by 40 to 50%) [Ciafardini 1994]

Protein in Lactiplantibacillus plantarum B17 / Lactiplantibacillus plantarum B20 / Lactiplantibacillus plantarum B21: studied in [Ciafardini 1994]
Natural substrates and products in Lactiplantibacillus plantarum B17 / Lactiplantibacillus plantarum B20 / Lactiplantibacillus plantarum B21: oleuropein + H2O -> oleuropein aglycone + D-glucopyranose [Ciafardini 1994]
Substrates and products in Lactiplantibacillus plantarum B17 / Lactiplantibacillus plantarum B20 / Lactiplantibacillus plantarum B21: 5-bromo-4-chloro-3-indolyl-beta-D-glucopyranoside + H2O -> 5-bromo-4-chloro-1H-indol-3-ol + D-glucopyranose [Ciafardini 1994]

Protein in Fusarium solani: studied in [Boudabbous 2017]
Natural substrates and products in Fusarium solani: oleuropein + H2O -> oleuropein aglycone + D-glucopyranose (82.5% of oleuropein is deglycosylated after 1 h at 40°C) [Boudabbous 2017]
Names used in Fusarium solani: beta-glucosidase [Boudabbous 2017]

Protein in Aspergillus niger: studied in [Delgado-Povedano 2017]
Natural substrates and products in Aspergillus niger: oleuropein + H2O -> oleuropein aglycone + D-glucopyranose [Delgado-Povedano 2017]

References:
[Mazzuca 2006] Mazzuca, S.; Spadafora, A.; Innocenti, A.M. Cell and tissue localization of ?-glucosidase during the ripening of olive fruit (Olea europaea) by in situ activity assay (2006), Plant Sci., 171, 726-733.
[Mazzei 2009a] Mazzei, R.; Giorno, L.; Piacentini, E.; Mazzuca, S.; Drioli, E. Kinetic study of a biocatalytic membrane reactor containing immobilized beta-glucosidase for the hydrolysis of oleuropein (2009), J. Membr. Sci., 339, 215-223.
[Spadafora 2008a] Spadafora, A.; Mazzuca, S.; Chiappetta, F.; Parise, A.; Perri, E.; Innocenti, A. Oleuropein-specific-beta-glucosidase activity marks the early response of olive fruits (Olea europaea) to mimed insect attack (2008), Agric. Sci. China, 7, 703-712.
[Capasso 1996] Capasso, R.; Evidente, A.; Visca, C.; Gianfreda, L.; Maremonti, M.; Greco Jr., G. Production of glucose and bioactive aglycone by chemical and enzymatic hydrolysis of purified oleuropein from Olea europea (1996), Appl. Biochem. Biotechnol., 61, 365-377.
[Ciafardini 1994] Ciafardini, G.; Marsilio, V.; Lanza, B.; Pozzi, N. Hydrolysis of oleuropein by Lactobacillus plantarum strains associated with olive fermentation (1994), Appl. Environ. Microbiol., 60, 4142-4147.
[Mazzei 2006] Mazzei, R.; Giorno, L.; Mazzuca, S.; Spadafora, A.; Drioli, E. beta-Glucosidase separation from Olea europaea fruit and its use in membrane bioreactors for hydrolysis of oleuropein (2006), Desalination, 200, 483-484.
[De Leonardis 2015] De Leonardis, A.; Macciola, V.; Cuomo, F.; Lopez, F. Evidence of oleuropein degradation by olive leaf protein extract (2015), Food Chem., 175, 568-574.
[Ramirez 2016] Ramirez, E.; Brenes, M.; Garcia, P.; Medina, E.; Romero, C. Oleuropein hydrolysis in natural green olives: Importance of the endogenous enzymes (2016), Food Chem., 206, 204-209.
[Delgado-Povedano 2017] Delgado-Povedano, M.D.; Priego-Capote, F.; Luque de Castro, M.D. Selective ultrasound-enhanced enzymatic hydrolysis of oleuropein to its aglycon in olive (Olea europaea L.) leaf extracts (2017), Food Chem., 220, 282-288.
[Romero-Segura 2009] Romero-Segura, C.; Sanz, C.; Perez, A.G. Purification and characterization of an olive fruit beta-glucosidase involved in the biosynthesis of virgin olive oil phenolics (2009), J. Agric. Food Chem., 57, 7983-7988.
[Gutierrez-Rosales 2010] Gutierrez-Rosales, F.; Romero, M.P.; Casanovas, M.; Motilva, M.J.; Minguez-Mosquera, M.I. Metabolites involved in oleuropein accumulation and degradation in fruits of Olea europaea L.: Hojiblanca and Arbequina varieties (2010), J. Agric. Food Chem., 58, 12924-12933.
[Gutierrez-Rosales 2012] Gutierrez-Rosales, F.; Romero, M.P.; Casanovas, M.; Motilva, M.J.; Minguez-Mosquera, M.I. beta-Glucosidase involvement in the formation and transformation of oleuropein during the growth and development of olive fruits (Olea europaea L. cv. Arbequina) grown under different farming practices (2012), J. Agric. Food Chem., 60, 4348-4358.
[Ramirez 2014] Ramirez, E.; Medina, E.; Brenes, M.; Romero, C. Endogenous enzymes involved in the transformation of oleuropein in Spanish table olive varieties (2014), J. Agric. Food Chem., 62, 9569-9575.
[Nikolaivits 2017] Nikolaivits, E.; Termentzi, A.; Skaltsounis, A.L.; Fokialakis, N.; Topakas, E. Enzymatic tailoring of oleuropein from Olea europaea leaves and product identification by HRMS/MS spectrometry (2017), J. Biotechnol., 253, 48-54.
[Koudounas 2015] Koudounas, K.; Banilas, G.; Michaelidis, C.; Demoliou, C.; Rigas, S.; Hatzopoulos, P. A defence-related Olea europaea beta-glucosidase hydrolyses and activates oleuropein into a potent protein cross-linking agent (2015), J. Exp. Bot., 66, 2093-2106.
[Palmeri 2017] Palmeri, R.; Restuccia, C.; Monteleone, J.I.; Sperlinga, E.; Siracusa, L.; Serafini, M.; Finamore, A.; Spagna, G. Bioactivity improvement of Olea europaea leaf extract biotransformed by Wickerhamomyces anomalus enzymes (2017), Plant Foods Hum. Nutr., 72, 211-218.
[Koudounas 2017] Koudounas, K.; Thomopoulou, M.; Michaelidis, C.; Zevgiti, E.; Papakostas, G.; Tserou, P.; Daras, G.; Hatzopoulos, P. The C-domain of oleuropein beta-glucosidase assists in protein folding and sequesters the enzyme in nucleus (2017), Plant Physiol., 174, 1371-1383.
[Briante 2002] Briante, R.; Patumi, M.; Limongelli, S.; Febbraio, F.; Vaccaro, C.; Di Salle, A.; La Cara, F.; Nucci, R. Changes in phenolic and enzymatic activities content during fruit ripening in two Italian cultivars of Olea europaea L. (2002), Plant Sci., 162, 791-798.
[Spadafora 2008b] Spadafora, A.; Mazzuca, S.; Chiappetta, F.; Parise, A.; Perri, E.; Innocenti, A. Oleuropein-specific-beta-glucosidase activity marks the early response of olive fruits (Olea europaea) to mimed insect attack (2008), Agric. Sci. China, 7, 703-712 .
[Sivakumar 2007] Sivakumar, G.; Bati, C.; Uccella, N. Demethyloleuropein and beta-glucosidase activity in olive fruits (2007), Biotechnol. J., 2, 381-385 .
[Romero-Segura 2012] Romero-Segura, C.; Garcia-Rodríguez, R.; Sanchez-Ortiz, A.; Sanz, C.; Perez, A. The role of olive beta-glucosidase in shaping the phenolic profile of virgin olive oil (2012), Food Res. Int., 45, 191-196 .
[Velazquez-Palmero 2017] Velazquez-Palmero, D.; Romero-Segura, C.; Garcia-Rodriguez, R.; Hernandez, M.L.; Vaistij, F.E.; Graham, I.A.; Perez, A.G.; Martinez-Rivas, J.M. An oleuropein beta-glucosidase from olive fruit is involved in determining the phenolic composition of virgin olive oil (2017), Front. Plant Sci., 8, 1902 .
[Mazzei 2009b] Mazzei, R.; Giorno, L.; Piacentini, E.; Mazzuca, S.; Drioli, E. Kinetic study of a biocatalytic membrane reactor containing immobilized beta-glucosidase for the hydrolysis of oleuropein (2009), J. Membr. Sci., 339, 215-223 .
[Boudabbous 2017] Boudabbous, M.; Saibi, W.; Bouallagui, Z.; Dardouri, M.; Sayadi, S.; Belghith, H.; Mechichi, T.; Gargouri, A. Fast activated charcoal prepurification of Fusarium solani beta-glucosidase for an efficient oleuropein bioconversion (2017), Prep. Biochem. Biotechnol., 47, 185-191 .
[Guggenheim 2018] Guggenheim, K.G.; Crawford, L.M.; Paradisi, F.; Wang, S.C.; Siegel, J.B. beta-Glucosidase discovery and design for the degradation of oleuropein (2018), ACS Omega, 3, 15754-15762 .